Kinetic measurements of one enzymatic reaction
Homo sapiens: aldehyde reductase (EC 1.1.1.21).
  - forward direction; rate law Sequential ordered Bi Bi; recombinant; pH 7, 25 °C; concentration(NADPH) 0.0001 M, kcat 3.383 s^-1, Km(2-Naphthaldehyde) 2e-06 M, kcat/Km(2-Naphthaldehyde) 1.667e+06 M^-1 s^-1

Reaction: H+ + NADPH + 2-Naphthaldehyde <-> NADP+ + (2-Naphthyl)methanol (SABIO-RK)